Corrinoid (cpd12810) in ModelSEED biochemistry

formula C19HCoN4R21, charge 1, mass 306.0; SMILES */C1=C2/N=C(/C(*)=C3\[NH+]=C(/C(*)=C4\[N]([Co])C(*)(C(*)(*)C4(*)*)C4(*)N=C1C(*)(*)C4(*)*)C(*)(*)C3(*)*)C(*)(*)C2(*)*

Synonyms: Co(I) corrinoid protein; Corrinoid protein; Corrinoid protein Co+

KEGG C06021

Formed in:
- CoA + CO2 + H+ + 2 e- + Methylcorrinoid <=> H2O + Acetyl-CoA + Corrinoid (rxn16164, EC 1.2.7.4, 1.2.99.2)
- CoA + CO2 + H+ + Reducedferredoxin + Methylcorrinoid <=> H2O + Acetyl-CoA + Oxidizedferredoxin + Corrinoid (rxn39948)
- CoM + Methylcorrinoid <=> H+ + Methyl CoM + Corrinoid (rxn39962)
- Methylcorrinoid + tetrahydrosarcinapterin <=> H+ + Corrinoid + 5-Methyl-H4SPT (rxn40200)
Consumed in:
- H+ + 5-Methyltetrahydrofolate + Corrinoid <=> Tetrahydrofolate + Methylcorrinoid (rxn06149, EC 2.1.1.-, 2.1.1.258)
- Acetyl-CoA + Corrinoid <=> CO2 + Methylcorrinoid (rxn06847, EC 1.2.99.2)
- Acetyl-CoA + 2 H+ + Corrinoid <=> CoA + CO + Methylcorrinoid (rxn12080, EC 2.3.1.169)
- H+ + Methanol + Corrinoid <=> H2O + Methylcorrinoid (rxn39460)
- MTTL + Corrinoid <=> H2S + Methylcorrinoid (rxn39963)
- H+ + Methanamine + Corrinoid <=> NH3 + Methylcorrinoid (rxn39968)
- H+ + (CH3)2NH + Corrinoid <=> Methanamine + Methylcorrinoid (rxn39969)
- H+ + (CH3)3N + Corrinoid <=> (CH3)2NH + Methylcorrinoid (rxn39970)
- H+ + Corrinoid + artilacer <=> (CH3)3N + Methylcorrinoid (rxn39971)